Guard Cell Abscisic Acid Signaling (SBML model, repository sybila/biodivine-boolean-models) (part 2 of 2)

Publication: PMID 16968132

Plants both lose water and take in carbon dioxide through microscopic stomatal pores, each of which is regulated by a surrounding pair of guard cells. During drought, the plant hormone abscisic acid (ABA) inhibits stomatal opening and promotes stomatal closure, thereby promoting water conservation. Dozens of cellular components have been identified to function in ABA regulation of guard cell volume and thus of stomatal aperture, but a dynamic description is still not available for this complex process. Here we synthesize experimental results into a consistent guard cell signal transduction network for ABA-induced stomatal closure, and develop a dynamic model of this process. Our model captures the regulation of more than 40 identified network components, and accords well with previous experimental results at both the pathway and whole-cell physiological level. By simulating gene disruptions and pharmacological interventions we find that the network is robust against a significant fraction of possible perturbations. Our analysis reveals the novel predictions that the disruption of membrane depolarizability, anion efflux, actin cytoskeleton reorganization, cytosolic pH increase, the phosphatidic acid pathway, or K(+) efflux through slowly activating K(+) channels at the plasma membrane lead to the strongest reduction in ABA responsiveness. Initial experimental analysis assessing ABA-induced stomatal closure in the presence of cytosolic pH clamp imposed by the weak acid butyrate is consistent with model prediction. Simulations of stomatal response as derived from our model provide an efficient tool for the identification of candidate manipulations that have the best chance of conferring increased drought stress tolerance and for the prioritization of future wet bench analyses. Our method can be readily applied to other biological signaling networks to identify key regulatory components in systems where quantitative information is limited.

- pH [cytosol]: symbol S_31; initial 0; levels 0-1. Represents pH Phagocytosis (mouse) in coninfection for more info: http://www.ncbi.nlm.nih.gov/mesh/68010587 PH protein in the Drosophila segmentation model (2013)
- GC [cytosol]: symbol S_32; initial 0; levels 0-1. Guanosine cyclase May be membrane bound, or soluble to the cytosol. Many channel proteins also have guanosine cyclase activity in plants. In humans, soluble GC is a heterodimeric protein composed of one alpha subunit and one beta subunit.
- PA [cytosol]: symbol S_34; initial 0; levels 0-1. Phosphatidic acid PubChem ID:
- KAP [cytosol]: symbol S_35; initial 0; levels 0-1. K+ efflux through rapidly activating K+ channels (AP channels) at the plasma membrane. The K+ AP current is a transient K
- cGMP [cytosol]: symbol S_36; initial 0; levels 0-1. Cyclic GMP PubChem ID:
- Ca2_c [cytosol]: symbol S_37; initial 0; levels 0-1. Represents CA2+ increase in the cytosol [1].
- CIS [cytosol]: symbol S_38; initial 0; levels 0-1. Ca2+ influx to the cytosol from intracellular stores [1].
- AnionEM [cytosol]: symbol S_39; initial 0; levels 0-1. Represents anion efflux at the plasma membrane [1].
- InsP3 [cytosol]: symbol S_41; initial 0; levels 0-1. Inositol 1,4,5-triphosphate PubChem ID: 55310
- ROP2 [cytosol]: symbol S_42; initial 0; levels 0-1. Rac-like GTP-binding protein ARAC4 [Arabidopsis thaliana (thale cress)]
- Closure [cytosol]: symbol S_44; initial 0; levels 0-1. Represents closure of stomatal pores [1].

Logical rules
- cADPR [cytosol]: level 1 if S_17 = 1; otherwise 0
   inputs: ADPRc [cytosol] (activates)
   ADPRc activates cADPR [1].
- PLC [cytosol]: level 1 if S_43 = 1 and S_37 = 1; otherwise 0
   inputs: ABA [extracellular] (activates), Ca2_c [cytosol] (activates)
   PLC activation requires both ABA and Ca2+ [1].
- GPA1 [cytosol]: level 1 if S_26 = 1 and S_9 = 1 or S_9 = 1 and not (S_15 = 1); otherwise 0
   inputs: GCR1 [extracellular] (inhibits), AGB1 [cytosol] (activates), S1P [cytosol] (activates)
   GPA1 can be activated by the presence of AGB1, or AGB1 and S1P in the presence of GCR1. GCR1 is a negative regulator of GPA1 and is dominant over AGB1 when it is the only positive regulator present [1].
- Actin [cytosol]: level 1 if S_37 = 1 or not (S_6 = 1 or S_37 = 1); otherwise 0
   inputs: RAC1 [cytosol] (inhibits), Ca2_c [cytosol] (activates)
   Ca2+c promotes actin reorganization, while RAC1 inhibits actin reorganization and is dominant over the activity of Ca2+c [1].
- Malate [cytosol]: level 1 if S_30 = 1 and not (S_39 = 1 or S_43 = 1); otherwise 0
   inputs: ABA [extracellular] (inhibits), PEPC [cytosol] (activates), AnionEM [cytosol] (inhibits)
   Malate is activated by PEPC and inhibited by ABA and AnionEM. Both inhibitors are dominant over PEPC [1].
- RAC1 [cytosol]: level 1 if not (S_43 = 1 or S_18 = 1); otherwise 0
   inputs: ABA [extracellular] (inhibits), ABI1 [cytosol] (inhibits)
   ABA and ABI1 inhibit RAC1 [1].
- HTPase [cytosol]: level 1 if not (S_31 = 1 or S_37 = 1 or S_10 = 1); otherwise 0
   inputs: pH [cytosol] (inhibits), ROS [cytosol] (inhibits), Ca2_c [cytosol] (inhibits)
   Ca2+, pH and ROS each inhibit HTPase [1].
- NIA12 [cytosol]: level 1 if S_12 = 1; otherwise 0
   inputs: RCN1 [cytosol] (activates)
   NIA12 is activated by RCN1 [1].
- AGB1 [cytosol]: level 1 if S_3 = 1; otherwise 0
   inputs: GPA1 [cytosol] (activates)
   GPA1 activates AGB1 [1].
- ROS [cytosol]: level 1 if S_20 = 1; otherwise 0
   inputs: Atrboh [cytosol] (activates)
   Atrboh activates ROS [1].
- KOUT [cytosol]: level 1 if S_31 = 1 and S_24 = 1 or S_24 = 1 and not (S_10 = 1 and S_23 = 1); otherwise 0
   inputs: pH [cytosol] (activates), Depolar [cytosol] (activates), ROS [cytosol] (inhibits), NO [cytosol] (activates)
   KOUT has two activators: pH and depolarization. pH requires depolarization to activate KOUT. ROS and NO are inhibitors of KOUT but are overcome if both KOUT and pH are active [1].
- RCN1 [cytosol]: level 1 if S_43 = 1; otherwise 0
   inputs: ABA [extracellular] (activates)
   RCN1 activates ABA [1].
- OST1 [cytosol]: level 1 if S_43 = 1; otherwise 0
   inputs: ABA [extracellular] (activates)
   ABA activates OST1 [1].
- InsP6 [cytosol]: level 1 if S_27 = 1; otherwise 0
   inputs: InsPK [cytosol] (activates)
   InsPK activates InsP6 [1].
- CaIM [cytosol]: level 1 if S_33 = 1 and not (S_40 = 1) and not (S_24 = 1) or S_40 = 1 and not (S_33 = 1) and not (S_24 = 1) or S_10 = 1 and not (S_24 = 1) or not (S_24 = 1 or S_40 = 1 or S_10 = 1 or S_33 = 1); otherwise 0
   inputs: Depolar [cytosol] (inhibits), ERA1 [extracellular] (dual effect), ROS [cytosol] (activates), ABH1 [extracellular] (dual effect)
   CaIM is activated by ROS or the absence of ERA1 or the absence of ABH1. Depolarization is a negative regulator and is dominant over all regulators [1].
- ADPRc [cytosol]: level 1 if S_23 = 1; otherwise 0
   inputs: NO [cytosol] (activates)
   NO activates of ADPRc [1].
- ABI1 [cytosol]: level 1 if S_31 = 1 and not (S_34 = 1 or S_10 = 1); otherwise 0
   inputs: pH [cytosol] (activates), PA [cytosol] (inhibits), ROS [cytosol] (inhibits)
   The activation of ABI1 requires an increase in cytosolic pH. PA and ROS are both negative regulators of ABI1 and are dominant over pH [1].
- KEV [cytosol]: level 1 if S_37 = 1; otherwise 0
   inputs: Ca2_c [cytosol] (activates)
   Ca2+ activates KEV [1].
- Atrboh [cytosol]: level 1 if S_13 = 1 and S_31 = 1 and S_42 = 1 and not (S_18 = 1); otherwise 0
   inputs: pH [cytosol] (activates), OST1 [cytosol] (activates), ABI1 [cytosol] (inhibits), ROP2 [cytosol] (activates)
   OST1, pH, and ROP2 are all required to activate Atrboh. ABI1 inhibits atrboh and is dominant over all activators [1].
- PLD [cytosol]: level 1 if S_3 = 1; otherwise 0
   inputs: GPA1 [cytosol] (activates)
   GPA1 activates PLD [1].
- ROP10 [cytosol]: level 1 if S_40 = 1; otherwise 0
   inputs: ERA1 [extracellular] (activates)
   ERA1 promotes ROP10 [1].
- NO [cytosol]: level 1 if S_25 = 1 and S_8 = 1; otherwise 0
   inputs: NOS [cytosol] (activates), NIA12 [cytosol] (activates)
   NO and NIA are both required for activation of NO [1].
- Depolar [cytosol]: level 1 if S_39 = 1 or S_11 = 1 and not (S_7 = 1) and not (S_39 = 1) and not (S_37 = 1) and not (S_19 = 1) or S_7 = 1 and not (S_39 = 1) and not (S_11 = 1) and not (S_37 = 1) and not (S_19 = 1) or S_19 = 1 or S_37 = 1 or not (S_7 = 1 or S_39 = 1 or S_11 = 1 or S_37 = 1 or S_19 = 1); otherwise 0
   inputs: HTPase [cytosol] (dual effect), AnionEM [cytosol] (dual effect), KOUT [cytosol] (dual effect), Ca2_c [cytosol] (dual effect), KEV [cytosol] (dual effect)
   Here, K+ release from the vacuole to the cytosol and anion efflux and calcium influx across the plasma membrane are modeled as positive regulators of depolarization, and plasma membrane H+ ATPase and outwardly rectifying K+ efflux at the membrane as negative regulators of the depolarization process [1].
- NOS [cytosol]: level 1 if S_37 = 1; otherwise 0
   inputs: Ca2_c [cytosol] (activates)
- S1P [cytosol]: level 1 if S_29 = 1; otherwise 0
   inputs: SphK [cytosol] (activates)
   SphK produces S1P [1].
- InsPK [cytosol]: level 1 if S_43 = 1; otherwise 0
   inputs: ABA [extracellular] (activates)
   ABA activates InsPK [1].
- Ca2_ATPase [cytosol]: level 1 if S_37 = 1; otherwise 0
   inputs: Ca2_c [cytosol] (activates)
   Ca2+ activates Ca2+ ATPase [1].
- SphK [cytosol]: level 1 if S_43 = 1; otherwise 0
   inputs: ABA [extracellular] (activates)
   ABA activates SphK [1,2].
- PEPC [cytosol]: level 1 if not (S_43 = 1); otherwise 0
   inputs: ABA [extracellular] (inhibits)
   ABA inhibits PEPC [1].
- pH [cytosol]: level 1 if S_43 = 1; otherwise 0
   inputs: ABA [extracellular] (activates)
   ABA activates pH [1].
- GC [cytosol]: level 1 if S_23 = 1; otherwise 0
   inputs: NO [cytosol] (activates)
   NO activates GC [1].
- PA [cytosol]: level 1 if S_21 = 1; otherwise 0
   inputs: PLD [cytosol] (activates)
   Phospholipase D activtes phosphatidic acid (PA) [1].
- KAP [cytosol]: level 1 if S_24 = 1 and not (S_37 = 1 and S_31 = 1); otherwise 0
   inputs: pH [cytosol] (activates), Depolar [cytosol] (activates), Ca2_c [cytosol] (inhibits)
   KAP is activated by depolarization but inhibited by Ca2+ and pH [1].
- cGMP [cytosol]: level 1 if S_32 = 1; otherwise 0
   inputs: GC [cytosol] (activates)
   GC activates cGMP [1].
- Ca2_c [cytosol]: level 1 if S_38 = 1 and not (S_28 = 1) or S_16 = 1 and not (S_28 = 1); otherwise 0
   inputs: CaIM [cytosol] (activates), Ca2_ATPase [cytosol] (inhibits), CIS [cytosol] (activates)
   CaIM and CIS activate Ca2+ influx from the cytosol, while Ca2+ ATPase inhibits Ca2+ influx and is dominant over both positive regulators [1].
- CIS [cytosol]: level 1 if S_41 = 1 and S_14 = 1 or S_36 = 1 and S_1 = 1; otherwise 0
   inputs: InsP3 [cytosol] (activates), cADPR [cytosol] (activates), InsP6 [cytosol] (activates), cGMP [cytosol] (activates)
   The presence of both cADPR and cGMP can activate CIS, or the presence of both InsP3 and InsP6 can activate CIS [1].
- AnionEM [cytosol]: level 1 if S_37 = 1 and (not (S_18 = 1) or S_31 = 1) or S_31 = 1 and (not (S_18 = 1) or S_37 = 1); otherwise 0
   inputs: pH [cytosol] (activates), ABI1 [cytosol] (inhibits), Ca2_c [cytosol] (activates)
   Ca2+c and pH activates anionEM, while ABI1 inhibits anionEM. If ABI1 is present, both positive regulators (cytosolic Ca2+ and cytosolic pH) are required to activate the anion efflux; if ABI1 is not present, only one positive regulator is required to activate the anion efflux [1].
- InsP3 [cytosol]: level 1 if S_2 = 1; otherwise 0
   inputs: PLC [cytosol] (activates)
   PLC activates InsP3 [1].
- ROP2 [cytosol]: level 1 if S_34 = 1; otherwise 0
   inputs: PA [cytosol] (activates)
   PA promotes ROP2 [1].
- Closure [cytosol]: level 1 if S_11 = 1 and S_4 = 1 and S_39 = 1 and not (S_5 = 1) or S_35 = 1 and S_4 = 1 and S_39 = 1 and not (S_5 = 1); otherwise 0
   inputs: Malate [cytosol] (inhibits), Actin [cytosol] (activates), AnionEM [cytosol] (activates), KOUT [cytosol] (activates), KAP [cytosol] (activates)
   AnionEM and actin can activate stomatal closure in the presence of K+ flux in or out of the cell. Malate is a negative regulator of closure and is dominant over all activators [1].